Gidvani2012 - DNA replication initiation model in S. Cevevisiae (BioModels MODEL2003180001)

A quantitative model of the initiation of DNA replication in Saccharomyces cerevisiae predicts the effects of system perturbations. Model is encoded by Matthew Maire and submitted in BioModels by Krishna Kumar Tiwari.
Publication: A quantitative model of the initiation of DNA replication in Saccharomyces cerevisiae predicts the effects of system perturbations. | Ingalls BP, Sudmant P, Ingalls BP, Ingalls BP, Ingalls BP, Duncker BP, Ingalls BP | BMC systems biology , 6/ 2012 , Volume 6 , pages: 78 , PubMed ID: 22738223 | Department of Biology, University of Waterloo, Waterloo, ON, Canada. | Eukaryotic cell proliferation involves DNA replication, a tightly regulated process mediated by a multitude of protein factors. In budding yeast, the initiation of replication is facilitated by the heterohexameric origin recognition complex (ORC). ORC binds to specific origins of replication and then serves as a scaffold for the recruitment of other factors such as Cdt1, Cdc6, the Mcm2-7 complex, Cdc45 and the Dbf4-Cdc7 kinase complex. While many of the mechanisms controlling these associations are well documented, mathematical models are needed to explore the network's dynamic behaviour. We have developed an ordinary differential equation-based model of the protein-protein interaction network describing replication initiation.The model was validated against quantified levels of protein factors over a range of cell cycle timepoints. Using chromatin extracts from synchronized Saccharomyces cerevisiae cell cultures, we were able to monitor the in vivo fluctuations of several of the aforementioned proteins, with additional data obtained from the literature. The model behaviour conforms to perturbation trials previously reported in the literature, and accurately predicts the results of our own knockdown experiments. Furthermore, we successfully incorporated our replication initiation model into an established model of the entire yeast cell cycle, thus providing a comprehensive description of these processes.This study establishes a robust model of the processes driving DNA replication initiation. The model was validated against observed cell concentrations of the driving factors, and characterizes the interactions between factors implicated in eukaryotic DNA replication. Finally, this model can serve as a guide in efforts to generate a comprehensive model of the mammalian cell cycle in order to explore cancer-related phenotypes.

Format: SBML (L2V4)

Annotations: isDescribedBy (1 statement); PubMed 22738223; hasTaxon (1 statement); hasProperty (1 statement); Mathematical Modelling Ontology Ordinary differential equation model